A KEGG ortholog group

Reactions catalysed:
Erythrulose 1-phosphate <=> D-Erythrulose 4-phosphate (R11332)

Functional classification:
KEGG Orthology (KO) > Not Included in Pathway or Brite > Unclassified: metabolism > Enzymes with EC numbers
Enzymes > 5. Isomerases > 5.3  Intramolecular oxidoreductases > 5.3.1  Interconverting aldoses and ketoses, and related compounds > 5.3.1.33  L-erythrulose-1-phosphate isomerase

This ortholog is L-erythrulose 1-phosphate isomerase.
KEGG ortholog K21910
Symbol: eryH, lerI
EC: 5.3.1.33

Cross-references:
COG: COG0149

References:
Barbier T et al. Erythritol feeds the pentose phosphate pathway via three new isomerases leading to D-erythrose-4-phosphate in Brucella. Proc Natl Acad Sci U S A 111:17815-20 (2014) doi:10.1073/pnas.1414622111
Huang H et al. A General Strategy for the Discovery of Metabolic Pathways: d-Threitol, l-Threitol, and Erythritol Utilization in Mycobacterium smegmatis. J Am Chem Soc 137:14570-3 (2015) doi:10.1021/jacs.5b08968
Huang H et al. Correction to "A General Strategy for the Discovery of Metabolic Pathways: D-Threitol, L-Threitol, and Erythritol Utilization in Mycobacterium smegmatis". J Am Chem Soc 138:4267 (2016) doi:10.1021/jacs.6b01906
